PTPN11 (Homo sapiens): relations recorded in HumanCyc
These relations were computed from reaction records, so a cited paper may support only one of the underlying steps.

PTPN11 catalyses a step that precedes the step catalysed by SELENOO [PMID 30270044]; TPST1 [PMID 9501187]; TPST2.